Cyp2j4 (Cytochrome P450 2J4, Q9QXF7), Rattus norvegicus

Lipid metabolism enzyme curated in SwissLipids (SLP:000001680). Curated reactions: 1.

1. O2 + (5Z,8Z,11Z,14Z)-eicosatetraenoate + reduced-[NADPH--hemoprotein reductase] => 19-hydroxy-(5Z,8Z,11Z,14Z)-eicosatetraenoate + H2O + H+ + oxidized-[NADPH--hemoprotein reductase] (RHEA:39760)